ASAP1 (ArfGAP with SH3 domain, ankyrin repeat and PH domain 1)
Signalling relations curated in SPIKE. Organism: Homo sapiens.

Interacts with: SLK [PMID 17474147]; CRK [PMID 17474147]; ABL1 [PMID 17474147]; CTTN [PMID 17255943]; SRC [PMID 17474147]; MTTP [PMID 17474147]; NCK1 [PMID 17474147]; FYN [PMID 17474147]; AHSA1 [PMID 17474147]; SH3KBP1 [PMID 15090612, 17255943]; HCK (Y2H) [PMID 17145710]; ARF1 [PMID 16223492]; GRB2 [PMID 17474147]; NCOA1 [PMID 17474147]; CBL (IP) [PMID 17255943]; CBLB (IP) [PMID 17255943]; PLCG1 [PMID 17474147]; PIK3R1 [PMID 17474147]; UBC (IP) [PMID 17255943]